mTOR signaling pathway regulated autophagy and EMT
Crosstalk between autophagy and epithelial-mesenchymal transition and its application in cancer therapy. Hong-Tao Chen, et al. Mol Cancer. 2019;18:101. PMC6533683, F1

mTOR signaling pathway regulated autophagy and EMT. PI3K activation is induced by interaction with a growth factor receptor, direct binding to Ras, also induced by NF-κB and TGF-β activation. Activation of the PI3K/AKT signaling pathway blocks autophagy by prohibiting mTOR. The PI3K/Akt pathway positively regulates WNT/β-catenin through phosphorylating the serine at residue 552 in β-catenin and the serine at residue 9 in glycogen synthase kinase 3β (GSK3β), which increases intracellular β-catenin levels that combine with E-cadherin to promote EMT. Moreover, The PI3K/Akt pathway activity up-regulates nuclear factors SNAIL and SLUG, contributing to EMT activation. GSK-3β directly induces autophagy by activating LKB1/AMPK and in turn prohibiting the PI3K/AKT/mTOR pathway. It also indirectly triggers autophagy through promoting the hydrolysis of β-catenin protein. LKB1/AMPK activation plays a critical role in stimulating autophagy via decreasing the ratio of p-mTOR/mTOR and p-p70s6k/p70s6k. In addition, LKB1/AMPK hinders EMT by inhibiting Smad2/3 and TGF-β activity. Ras protein mutation not only activates the Ras/Rac1/Mkk7/JNK pathway (with JNK in turn binding to Atg5/Atg7) but also induces the Ras/Raf1/MEK1/2/ERK signaling pathway, which results in autophagy activation and EMT enhancement

Automatic matches of the figure's words to Homo sapiens gene names (unchecked): GSK3B, CTNNB1, MTOR, RAC1, ATG7, ATG5, ILK, SMAD2, SMAD3
